Upregulated Genes Encode Key Enzymes in Central Carbon Metabolism.Steps in the glyoxylate cycle (A), gluconeogenesis (B), and oxidative pentose phosphate pathway (C) are shown
Systems-Level Analysis of Nitrogen Starvation–Induced Modifications of Carbon Metabolism in a Chlamydomonas reinhardtii Starchless Mutant. Ian K. Blaby, et al. Plant Cell. 2013 Nov;25(11):4305-4323. PMC3875720, F4

Upregulated Genes Encode Key Enzymes in Central Carbon Metabolism.Steps in the glyoxylate cycle (A), gluconeogenesis (B), and oxidative pentose phosphate pathway (C) are shown. The complete oxidative pentose phosphate pathway is shown in Supplemental Figure 11 online. For clarity, only relevant enzymes are shown.

Automatic matches of the figure's words to Homo sapiens gene names (unchecked): PCK1, MAS1, FBP1, TAL1
